Pathway figure: Proteomic and Systems Biology Analysis of the Monocyte Response to Coxiella burnetii Infection
Paper: Proteomic and Systems Biology Analysis of the Monocyte Response to Coxiella burnetii Infection. Matt Shipman, et al. PLoS One. 2013;8(8):e69558. PMC3749201, Figure 4
Candidate Homo sapiens genes, from OCR of the figure and alias matching: ALDH2

Caption: Diagram from the KEGG pathway analysis database produced by DAVID61. The red star indicates Aldh2 (EC 1.2.1.3). The diagram shows the involvement of aldehyde dehydrogenase 2 (Aldh2) in Valine, Leucine, and Isoleucine degradation.
